PFKL: innate immunity interactions
Curated in InnateDB. Organism: Homo sapiens.

- RNF2 interacts with PFKL (physical association). coimmunoprecipitation, epithelial cell, prostate gland, PMID 24457600; affinity chromatography technology, PMID 24457600